Tac4 (MGI:MGI:1931130)
GO-CAM causal activity model. Organism: Mus musculus.

Annotated activities:
- Tac4 acts causally upstream of or within positive regulation of saliva secretion [direct assay: PMID 11062498]
- Tac4 acts causally upstream of or within tachykinin receptor signaling pathway [direct assay: PMID 11062498]
- Tac4 has signaling receptor binding [direct assay: PMID 11062498]